Pathway: AMP biosynthesis via salvage pathway
Organism: Francisella tularensis subsp. holarctica (strain OSU18)

Class: Purine metabolism

Sub-pathway: AMP from ADP
Step 1 of 1: Adenylate kinase, gene adk (FTH_0788), UniProt Q0BMG1, EC 2.7.4.3
  AMP + ATP = 2 ADP [RHEA:12973]
  Location: Cytoplasm
  Evidence for the pathway: by sequence model

Sub-pathway: AMP from adenine
Step 1 of 1: Adenine phosphoribosyltransferase, gene apt (FTH_1718), UniProt Q0BK98, EC 2.4.2.7
  AMP + diphosphate = 5-phospho-alpha-D-ribose 1-diphosphate + adenine [RHEA:16609]
  Location: Cytoplasm
  Function: Catalyzes a salvage reaction resulting in the formation of AMP, that is energically less costly than de novo synthesis.
  Evidence for the pathway: by sequence model
